Caption: Affymetrix Yeast 2.0 DNA microarrays were used for transcriptome analysis of each strain cultured in well-controlled glucose batch fermentations. The top 2000 differentially expressed genes had an adjusted p.value<0.01 and log-fold change (lfc)>0.5. A carbon-limited and nitrogen-limited chemostat transcriptome data set using the reference strain, surveyed at dilution rates (D) of 0.03, 0.1, and 0.2 h− 1 was used to determine which genes are growth-related under each condition. A total of 36 unique growth-related genes were identified from statistical analysis of each data set and with a total of 8 growth-related genes being among the top 20 differentially expressed genes between the reference and evolved 8D strain. After removal of the 36 genes, a total of 1964 genes were carried further for pathway analysis.
Paper: Industrial Systems Biology of Saccharomyces cerevisiae Enables Novel Succinic Acid Cell Factory. José Manuel Otero, et al. PLoS One. 2013;8(1):e54144. PMC3549990, F3
Pathway figure: Industrial Systems Biology of Saccharomyces cerevisiae Enables Novel Succinic Acid Cell Factory
